TPM1 (SGD:S000005023)
Organism: Saccharomyces cerevisiae S288C
Type: Gene Ontology causal activity model

Annotated activities:
- TPM1 acts in filamentous growth [mutant phenotype: PMID 15645503]
- TPM1 acts in actin filament organization (part of cellular hyperosmotic response) [mutant phenotype: PMID 17237521]
- TPM1 acts in actin filament bundle assembly [genetic interaction: PMID 9864365]
- TPM1 acts in pseudohyphal growth [mutant phenotype: PMID 9055077]
- TPM1 acts in actin filament organization [mutant phenotype: PMID 2649250]
- TPM1 acts in mitotic actomyosin contractile ring assembly [genetic interaction: PMID 12419188]
Other statements:
- TPM1 (located in actin filament bundle) [direct assay: PMID 2649250]
- TPM1 (located in cellular bud neck contractile ring) [direct assay: PMID 9864365]